D-tagatose 6-phosphate degradation in Salmonella schwarzengrund (strain CVM19633)

Class: Carbohydrate metabolism

Sub-pathway: D-glyceraldehyde 3-phosphate and glycerone phosphate from D-tagatose 6-phosphate
Step 2 of 2: D-tagatose-1,6-bisphosphate aldolase subunit GatY, gene gatY (SeSA_A3445), UniProt B4TWB0, EC 4.1.2.40
  D-tagatofuranose 1,6-bisphosphate = D-glyceraldehyde 3-phosphate + dihydroxyacetone phosphate [RHEA:22948]
  Cofactors: Zn(2+)
  Function: Catalytic subunit of the tagatose-1,6-bisphosphate aldolase GatYZ, which catalyzes the reversible aldol condensation of dihydroxyacetone phosphate (DHAP or glycerone-phosphate) with glyceraldehyde 3-phosphate (G3P) to produce tagatose 1,6-bisphosphate (TBP). Requires GatZ subunit for full activity and stability. Is involved in the catabolism of galactitol.
  Evidence for the pathway: by sequence model
Step 2 of 2: D-tagatose-1,6-bisphosphate aldolase subunit GatZ, gene gatZ (SeSA_A3446), UniProt B4TWB1
  Function: Component of the tagatose-1,6-bisphosphate aldolase GatYZ that is required for full activity and stability of the Y subunit. Could have a chaperone-like function for the proper and stable folding of GatY. When expressed alone, GatZ does not show any aldolase activity. Is involved in the catabolism of galactitol.
  Evidence for the pathway: by sequence model
